Reaction: 2 thiosulfate (MNXM1094289) + a quinone (MNXM2499) = tetrathionate (MNXM1781)
Not balanced or not checked.
Compounds:
- thiosulfate (MNXM1094289; chebi:33542), HO3S2, charge -1, SMILES [H]SS(=O)(=O)[O-]
- a quinone (MNXM2499; metacycM:Quinones), C6O2*4, charge 0, SMILES [*]C1=C([*])C(=O)C([*])=C([*])C1=O
- tetrathionate (MNXM1781; chebi:15226), O6S4, charge -2, SMILES O=S(=O)([O-])SSS(=O)(=O)[O-]

The same reaction in each source database:
- ModelSEED: 2 H2S2O3 + Quinones = Tetrathionate

Names: thiosulfate dehydrogenase (quinone)
EC numbers: 1.8.5.2 (thiosulfate dehydrogenase (quinone))
Source identifiers: ModelSEED rxn47262
MetaNetX MNXR187356
